# Deleted p14(ARF) to p21-cell cycle G1/S
KEGG network element N00067, Homo sapiens
Type: Variant

Definition
CDKN2A* // MDM2 -| TP53 => CDKN1A -| (CCND+CDK4/6) -> RB1 // E2F

Steps
Step 1: CDKN2A* has lost its interaction with MDM2.
Step 2: MDM2 inhibits TP53.
Step 3: TP53 induces expression of CDKN1A.
Step 4: CDKN1A inhibits (CCND+CDK4/6) ((CCND1, CCND2, CCND3)+(CDK4, CDK6)).
Step 5: (CCND+CDK4/6) acts upstream of RB1.
Step 6: RB1 has lost its interaction with E2F (E2F1, E2F2, E2F3).

Variants
1029v1 (CDKN2A*)  CDKN2A deletion

Genes
CDKN2A; cyclin dependent kinase inhibitor 2A (GeneID 1029)
MDM2; MDM2 proto-oncogene (GeneID 4193)
TP53; tumor protein p53 (GeneID 7157)
CDKN1A; cyclin dependent kinase inhibitor 1A (GeneID 1026)
CCND1; cyclin D1 (GeneID 595)
CCND2; cyclin D2 (GeneID 894)
CCND3; cyclin D3 (GeneID 896)
CDK4; cyclin dependent kinase 4 (GeneID 1019)
CDK6; cyclin dependent kinase 6 (GeneID 1021)
RB1; RB transcriptional corepressor 1 (GeneID 5925)
E2F1; E2F transcription factor 1 (GeneID 1869)
E2F2; E2F transcription factor 2 (GeneID 1870)
E2F3; E2F transcription factor 3 (GeneID 1871)

Network maps
Bladder cancer (nt06265)
Melanoma (nt06268)
Glioma (nt06273)
Chronic myeloid leukemia (nt06276)
Cell cycle (cancer) (nt06230)

Pathways
Chronic myeloid leukemia (hsa05220)
Bladder cancer (hsa05219)
Glioma (hsa05214)
Melanoma (hsa05218)

Diseases
Chronic myeloid leukemia (H00004)
Bladder cancer (H00022)
Glioma (H00042)
Melanoma (H00038)

References
Calabretta B and Perrotti D. The biology of CML blast crisis. Blood 103:4010-22 (2004) doi:10.1182/blood-2003-12-4111
Mitra AP et al. Molecular pathways in invasive bladder cancer: new insights into mechanisms, progression, and target identification. J Clin Oncol 24:5552-64 (2006) doi:10.1200/JCO.2006.08.2073
Wolff EM et al. Mechanisms of Disease: genetic and epigenetic alterations that drive bladder cancer. Nat Clin Pract Urol 2:502-10 (2005) doi:10.1038/ncpuro0318
Soni D et al. Genetics of glioblastoma multiforme: mitogenic signaling and cell cycle pathways converge. J Clin Neurosci 12:1-5 (2005) doi:10.1016/j.jocn.2004.04.001
Miller AJ and Mihm MC Jr. Melanoma. N Engl J Med 355:51-65 (2006) doi:10.1056/NEJMra052166
